Organism: Homo sapiens
Source: UbiBrowser, known E3 ligase substrates

Substrates (1):
PCNA

E3 family: RING
E3 ubiquitin ligase: SHPRH (SNF2 histone linker PHD RING helicase)
